EPHB4 (EPH receptor B4)
Homo sapiens, PhosphoSitePlus regulatory sites

Protein type: EC 2.7.10.1; KINASE; Kinase, protein; Membrane protein, integral; Protein kinase, TK; Protein kinase, tyrosine (receptor)
UniProt: P54760

Modified sites with a known effect (3):
- Y590 phosphorylation: IGHGTKVyIDPFTYE | domain EphA2_TM | function: molecular association, regulation; protein conformation; enzymatic activity, induced | process: cell growth, induced | protein binding: RASA1 (induced) | PMID 11929761; 37507023
- Y596 phosphorylation: VYIDPFTyEDPNEAV | domain EphA2_TM | function: molecular association, regulation; protein conformation; enzymatic activity, induced | process: cell motility, induced; cell growth, induced; cytoskeletal reorganization | protein binding: RASA1 (induced) | PMID 11929761; 16950769; 37507023
- Y987 phosphorylation: TGGPAPQy_______ | function: protein stabilization; protein conformation | process: carcinogenesis, induced | note: inhibits ubiquitination | PMID 31270394
